Curated chemical-gene interactions, Comparative Toxicogenomics Database
Organism: Mesocricetus auratus

Effects on cell and tissue processes:
- the compound affects ATP biosynthetic process, in Pancreas, Insulin-Secreting Cells, Cell Line (PMID 29042286)
- [the compound affects ATP biosynthetic process] which affects the abundance of inositol pentaphosphate analog, in Pancreas, Insulin-Secreting Cells, Cell Line (PMID 29042286)

Compound: Wortmannin (MeSH D000077191)
